MNXR101500: Mannosyl-oligosaccharide glucosidase (asnglcnacglcnacman(man(manman)manman)manmanmanglcglc) (glc-A)

Reaction: alpha-D-glucose (MNXM1105027) + Asn(-b1)GlcNAc(4-b1)GlcNAc(4-b1)Man[(6-a1)Man[(6-a1)Man(2-a1)Man](3-a1)Man(2-a1)Man](3-a1)Man(2-a1)Man(2-a1)Man(3-a1)Glc(3-a1)Glc (MNXM147047) = Asn(-b1)GlcNAc(4-b1)GlcNAc(4-b1)Man[(6-a1)Man[(6-a1)Man(2-a1)Man](3-a1)Man(2-a1)Man](3-a1)Man(2-a1)Man(2-a1)Man(3-a1)Glc(3-a1)Glc(2-a1)Glc (MNXM147438) + H2O (WATER)
Not balanced or not checked.

The same reaction in each source database:
- BiGG MG1A (Mannosyl-oligosaccharide glucosidase (asnglcnacglcnacman(man(manman)manman)manmanmanglcglc) (glc-A)): Asn(-b1)GlcNAc(4-b1)GlcNAc(4-b1)Man[(6-a1)Man[(6-a1)Man(2-a1)Man](3-a1)Man(2-a1)Man](3-a1)Man(2-a1)Man(2-a1)Man(3-a1)Glc(3-a1)Glc + Alpha-D-glucose = H2O H2O + Asn(-b1)GlcNAc(4-b1)GlcNAc(4-b1)Man[(6-a1)Man[(6-a1)Man(2-a1)Man](3-a1)Man(2-a1)Man](3-a1)Man(2-a1)Man(2-a1)Man(3-a1)Glc(3-a1)Glc(2-a1)Glc
- ModelSEED rxn35301 (mannosyl-oligosaccharide glucosidase (asnglcnacglcnacman(man(manman)manman)manmanmanglcglc) (glc-A); R_MG1A): H2O + Asn(-b1)GlcNAc(4-b1)GlcNAc(4-b1)Man[(6-a1)Man[(6-a1)Man(2-a1)Man](3-a1)Man(2-a1)Man](3-a1)Man(2-a1)Man(2-a1)Man(3-a1)Glc(3-a1)Glc(2-a1)Glc = alpha-D-Glucose + Asn(-b1)GlcNAc(4-b1)GlcNAc(4-b1)Man[(6-a1)Man[(6-a1)Man(2-a1)Man](3-a1)Man(2-a1)Man](3-a1)Man(2-a1)Man(2-a1)Man(3-a1)Glc(3-a1)Glc
